MNXR103219: Phosphatidylserine transport via ABC system (n-C14:0, periplasm)

Reaction: H(+) (MNXM1) [side 1] + ADP (MNXM40333) [side 1] + Phosphatidylserine (ditetradecanoyl, n-C14:0) (MNXM7665) [side 2] + phosphate (MNXM9) [side 1] = ATP (MNXM3) [side 1] + Phosphatidylserine (ditetradecanoyl, n-C14:0) (MNXM7665) [side 1] + H2O (WATER) [side 1]
Mass and charge balanced. Transport between compartments.
Compounds:
- H(+) (MNXM1; mnx:PROTON), H, charge 1, SMILES [H+]
- ADP (MNXM40333; chebi:456216), C10H12N5O10P2, charge -3, SMILES NC1=NC=NC2=C1N=CN2[C@@H]1O[C@H](COP(=O)([O-])OP(=O)([O-])[O-])[C@@H](O)[C@H]1O
- Phosphatidylserine (ditetradecanoyl, n-C14:0) (MNXM7665; biggM:ps140), C34H64NO10P, charge -2, SMILES CCCCCCCCCCCCCC(=O)OCC(COP(=O)([O-])OCCNC(=O)[O-])OC(=O)CCCCCCCCCCCCC
- phosphate (MNXM9; chebi:43474), HO4P, charge -2, SMILES [H]OP(=O)([O-])[O-]
- ATP (MNXM3; chebi:30616), C10H12N5O13P3, charge -4, SMILES NC1=NC=NC2=C1N=CN2[C@@H]1O[C@H](COP(=O)([O-])OP(=O)([O-])OP(=O)([O-])[O-])[C@@H](O)[C@H]1O
- H2O (WATER; mnx:WATER), H2O, charge 0, SMILES [H]O[H]

The same reaction in each source database:
- BiGG PS140abcpp (Phosphatidylserine transport via ABC system (n-C14:0, periplasm)): ADP C10H12N5O10P2 [cytosol] + H+ [cytosol] + Phosphate [cytosol] + Phosphatidylserine (ditetradecanoyl, n-C14:0) [periplasm] = ATP C10H12N5O13P3 [cytosol] + H2O H2O [cytosol] + Phosphatidylserine (ditetradecanoyl, n-C14:0) [cytosol]
